MNXR116725: 20-O-multi-glycoside ginsenosidase

Reaction: D-glucose (MNXM1364061) + (20S)-ginsenoside Rd (MNXM726320) = (20S)-ginsenoside Rb1 (MNXM726318) + H2O (WATER)
Mass and charge balanced.
Compounds:
- D-glucose (MNXM1364061; chebi:4167), C6H12O6, charge 0, SMILES OC[C@H]1OC(O)[C@H](O)[C@@H](O)[C@@H]1O
- (20S)-ginsenoside Rd (MNXM726320; chebi:67988), C48H82O18, charge 0, SMILES CC(C)=CCC[C@](C)(O[C@@H]1O[C@H](CO)[C@@H](O)[C@H](O)[C@H]1O)[C@H]1CC[C@]2(C)[C@@H]1[C@H](O)C[C@@H]1[C@@]3(C)CC[C@H](O[C@@H]4O[C@H](CO)[C@@H](O)[C@H](O)[C@H]4O[C@@H]4O[C@H](CO)[C@@H](O)[C@H](O)[C@H]4O)C(C)(C)[C@@H]3CC[C@]12C
- (20S)-ginsenoside Rb1 (MNXM726318; chebi:67989), C54H92O23, charge 0, SMILES CC(C)=CCC[C@](C)(O[C@@H]1O[C@H](CO[C@@H]2O[C@H](CO)[C@@H](O)[C@H](O)[C@H]2O)[C@@H](O)[C@H](O)[C@H]1O)[C@H]1CC[C@]2(C)[C@@H]1[C@H](O)C[C@@H]1[C@@]3(C)CC[C@H](O[C@@H]4O[C@H](CO)[C@@H](O)[C@H](O)[C@H]4O[C@@H]4O[C@H](CO)[C@@H](O)[C@H](O)[C@H]4O)C(C)(C)[C@@H]3CC[C@]12C
- H2O (WATER; mnx:WATER), H2O, charge 0, SMILES [H]O[H]
EC numbers: 3.2.1.195 (20-O-multi-glycoside ginsenosidase)

The same reaction in each source database:
- MetaCyc RXN-11132: ginsenoside Rb1 + H2O => ginsenoside Rd + D-glucopyranose
- Rhea 38339: (20S)-ginsenoside Rb1 + H2O = (20S)-ginsenoside Rd + D-glucose
- ModelSEED rxn41875: H2O + ginsenoside Rb1 = D-Glucose + ginsenoside Rd
